Organism: Pseudomonas aeruginosa PAO1
Location: Cytoplasmic
Specific function: catalytic activity

Gene Ontology
Function: catalytic activity

Protein: probable acyl-CoA lyase beta chain probable acyl-S-ACP lyase (PA0883)